The mechanism by which the EGF-induced DMR signal is mediated in UPCI-37B SCCHN cells and its application for HTS of EGFR pathway inhibitors
Distinct growth factor-induced dynamic mass redistribution (DMR) profiles for monitoring oncogenic signaling pathways in various cancer cells. Yuhong Du, et al. J Recept Signal Transduct Res. ;29(0):182-194. PMC3746742, F7

Model of the mechanism by which the EGF-induced DMR signal is mediated in UPCI-37B SCCHN cells and its application for HTS of EGFR pathway inhibitors. The PI3K/Akt (solid arrow), but not Ras/Raf/MEK/ERK (dotted arrow) pathway, mediates the EGF-induced DMR signal in UPCI-37B SCCHN cells. Our established cell-based optical signature assay is a novel approach for the discovery of inhibitors targeting the EGFR signaling pathway through HTS.
